2,3,5,6-tetrafluoro-4-methylbenzyl (Z)-(1RS)-cis-3-(2-chloro-3,3,3-trifluoroprop-1-enyl)-2,2-dimethylcyclopropanecarboxylate
Diabrotica virgifera, Comparative Toxicogenomics Database, MeSH C489827

Effects on cell and tissue processes:
- 2,3,5,6-tetrafluoro-4-methylbenzyl (Z)-(1RS)-cis-3-(2-chloro-3,3,3-trifluoroprop-1-enyl)-2,2-dimethylcyclopropanecarboxylate results in decreased feeding behavior, in Digestive System (PMID 29575759)
